# Arginine exporter protein ArgO (argO, b2923, UniProt P11667)

Organism: Escherichia coli K-12 MG1655
Location: Cell inner membrane; Multi-pass membrane protein
General function: Involved in amino acid transport
Specific function: Involved in the export of arginine. Important to control the intracellular level of arginine and the correct balance between arginine and lysine. May also be involved in the export of canavanine (a plant-derived antimetabolite)

## Metabolites
Hydrogen ion; L-Arginine; L-Lysine

## Gene Ontology
Component: cell part; integral to membrane; intrinsic to membrane; membrane; membrane part
Process: amine transport; amino acid transport; establishment of localization; transport

## References
PMID 2546007, PMID 9278503, PMID 15919996, PMID 16738553, PMID 15150242